Organism: Bos taurus
Type: enzyme
General function: Involved in protein binding

Associated metabolites:
Zinc

Protein: ZNF592 protein (gene ZNF592, UniProt A7MAY9, BMDBP02326)